Ortholog: tRNA wybutosine-synthesizing protein 5
KEGG ortholog K18066
Symbol: TYW5
EC: 1.14.11.42

Genes in model organisms
- Homo sapiens (human): TYW5
- Mus musculus (house mouse): Tyw5
- Rattus norvegicus (rat): Tyw5
